Olfactory receptors-F3
Signalling relations curated in SPIKE. Organism: Homo sapiens.
Mass Import

Family with members: OR3A3, OR3A2, OR3A1, OR3A4P